Exchange reactions in Saccharomyces cerevisiae S288C
Subsystem of OptFlux repository model iIN800, a genome-scale metabolic model of Saccharomyces cerevisiae S288C. It holds 263 reactions.

- biomass [cytosol] => biomass [extracellular]. Growth, no gene assigned.
Boundary reactions, extracellular, leaves the system: D-ribose_C5H10O5; malate_C4H6O5; deoxyadenosine_C10H13N5O3; choline_C5H14NO; sorbose_C6H12O6; H(+); 2-oxoglutarate_C5H6O5; riboflavin_C17H20N4O6; D-glucosamine 6-phosphate_C6H14NO8P; glycerophosphatidylcholine; oligopeptide; maltose_C12H22O11; methylglucoside_C7H14O6; hypoxanthine_C5H4N4O; lanosterol_C30H50O; potassium; adenosine_C10H13N5O4; phosphate_H3O4P; L-glutamate_C5H9NO4; L-arginine_C6H14N4O2; urea_CH4N2O; N-acetyl-D-glucosamine_C8H15NO6; episterol_C28H46O; sucrose_C12H22O11; oxidized glutathione_C20H32N6O12S2; D-galactose_C6H12O6; 8-amino-7-oxononanoate_C9H17NO3; peptide; stearic acid_C18H36O2; L-cysteine_C3H7NO2S; methane_CH4; deoxyinosine_C10H12N4O4; oxygen; thymine_C5H6N2O2; glycolaldehyde_C2H4O2; D-mannitol_C6H14O6; L-alanine_C3H7NO2; dTTP_C10H17N2O14P3; D-xylose_C5H10O5; 7,8-diaminononanoate_C9H20N2O2; carnitinium_C7H15NO3; octadecanoyl-9-ene acid; deoxyuridine_C9H12N2O5; thiamin_C12H17N4OS; allantoate_C4H8N4O4; L-valine_C5H11NO2; glycine_C2H5NO2; thymidine_C10H14N2O5; D-rhamnose_C6H12O5; beta-D-fucose_C6H12O5; S-methyl-L-methionine_C6H13NO2S; D-fructose_C6H12O6; L-histidine_C6H9N3O2; 5-aminolevulinate_C5H9NO3; (R)-lactate_C3H6O3; hexadecanoyl-9-ene acid; xanthine_C5H4N4O2; L-proline_C5H9NO2; NH3_H3N; sodium; L-asparagine_C4H8N2O3; alpha,alpha-trehalose_C12H22O11; palmitic acid_C16H32O2; guanosine_C10H13N5O5; uracil_C4H4N2O2; biotin_C10H16N2O3S; deoxyguanosine_C10H13N5O4; L-lysine_C6H14N2O2; inosine_C10H12N4O5; L-aspartate_C4H7NO4; L-ornithine_C5H12N2O2; pyruvate_C3H4O3; glycerophosphatidyl-D-myo-inositol; (R)-pantothenate_C9H17NO5; D-arabinose_C5H10O5; 5alpha-ergosta-7,22-dien-3beta-ol_C28H46O; dipeptide_C4H6N2O3R2; uridine_C9H12N2O6; sulfate_H2O4S; formate_CH2O2; acetate_C2H4O2; ethanol_C2H6O; adenine_C5H5N5; acetaldehyde_C2H4O; guanine_C5H5N5O; L-serine_C3H7NO3; alpha-D-glucose_C6H12O6; myristic acid_C14H28O2; deoxycytidine_C9H13N3O4; gamma-aminobutyrate_C4H9NO2; decanoic acid_C10H20O2; ergosterol_C28H44O; pyridoxine_C8H11NO3; cytosine_C4H5N3O; spermidine_C7H19N3; lauric acid_C12H24O2; pimelic acid_C7H12O4; cytidine_C9H13N3O5; spermine_C10H26N4; 4,4-dimethylzymosterol_C29H48O; L-tryptophan_C11H12N2O2; fumarate_C4H4O4; C26 acid; L-leucine_C6H13NO2; tetradecanoyl-9-ene acid; L-glutamine_C5H10N2O3; L-tyrosine_C9H11NO3; adenosine 3',5'-bisphosphate_C10H15N5O10P2; L-phenylalanine_C9H11NO2; L-glucitol_C6H14O6; allantoin_C4H6N4O3; L-isoleucine_C6H13NO2; myo-inositol_C6H12O6; nicotinamide mononucleotide_C11H15N2O8P; glycerol_C3H8O3; melibiose_C12H22O11; glucosamine_C6H13NO5; fecosterol_C28H46O; CO2_CO2; citrate_C6H8O7; L-methionine_C5H11NO2S; xanthosine_C10H12N4O6; S-adenosyl-L-methionine_C15H22N6O5S; putrescine_C4H12N2; zymosterol_C27H44O; alpha-D-mannose_C6H12O6; biomass; C24 acid; succinate_C4H6O4; L-threonine_C4H9NO3; ergosta-5,7,22,24(28)-tetraen-3beta-ol_C28H42O.
Boundary reactions, extracellular, closed by default: malate_C4H6O5; D-ribose_C5H10O5; deoxyadenosine_C10H13N5O3; choline_C5H14NO; sorbose_C6H12O6; H(+); 2-oxoglutarate_C5H6O5; riboflavin_C17H20N4O6; glycerophosphatidylcholine; D-glucosamine 6-phosphate_C6H14NO8P; maltose_C12H22O11; oligopeptide; methylglucoside_C7H14O6; hypoxanthine_C5H4N4O; lanosterol_C30H50O; potassium; adenosine_C10H13N5O4; phosphate_H3O4P; L-glutamate_C5H9NO4; episterol_C28H46O; L-arginine_C6H14N4O2; urea_CH4N2O; N-acetyl-D-glucosamine_C8H15NO6; sucrose_C12H22O11; oxidized glutathione_C20H32N6O12S2; D-galactose_C6H12O6; 8-amino-7-oxononanoate_C9H17NO3; peptide; stearic acid_C18H36O2; L-cysteine_C3H7NO2S; methane_CH4; deoxyinosine_C10H12N4O4; thymine_C5H6N2O2; glycolaldehyde_C2H4O2; D-mannitol_C6H14O6; L-alanine_C3H7NO2; D-xylose_C5H10O5; dTTP_C10H17N2O14P3; 7,8-diaminononanoate_C9H20N2O2; carnitinium_C7H15NO3; octadecanoyl-9-ene acid; deoxyuridine_C9H12N2O5; thiamin_C12H17N4OS; allantoate_C4H8N4O4; L-valine_C5H11NO2; thymidine_C10H14N2O5; glycine_C2H5NO2; D-rhamnose_C6H12O5; beta-D-fucose_C6H12O5; S-methyl-L-methionine_C6H13NO2S; D-fructose_C6H12O6; 5-aminolevulinate_C5H9NO3; L-histidine_C6H9N3O2; (R)-lactate_C3H6O3; xanthine_C5H4N4O2; hexadecanoyl-9-ene acid; L-proline_C5H9NO2; NH3_H3N; L-asparagine_C4H8N2O3; sodium; oxygen; alpha,alpha-trehalose_C12H22O11; palmitic acid_C16H32O2; guanosine_C10H13N5O5; uracil_C4H4N2O2; biotin_C10H16N2O3S; L-ornithine_C5H12N2O2; glycerophosphatidyl-D-myo-inositol; L-lysine_C6H14N2O2; inosine_C10H12N4O5; L-aspartate_C4H7NO4; pyruvate_C3H4O3; deoxyguanosine_C10H13N5O4; (R)-pantothenate_C9H17NO5; D-arabinose_C5H10O5; dipeptide_C4H6N2O3R2; 5alpha-ergosta-7,22-dien-3beta-ol_C28H46O; uridine_C9H12N2O6; formate_CH2O2; sulfate_H2O4S; acetate_C2H4O2; ethanol_C2H6O; L-serine_C3H7NO3; adenine_C5H5N5; guanine_C5H5N5O; acetaldehyde_C2H4O; alpha-D-glucose_C6H12O6; deoxycytidine_C9H13N3O4; gamma-aminobutyrate_C4H9NO2; myristic acid_C14H28O2; decanoic acid_C10H20O2; spermidine_C7H19N3; cytosine_C4H5N3O; pyridoxine_C8H11NO3; lauric acid_C12H24O2; ergosterol_C28H44O; pimelic acid_C7H12O4; cytidine_C9H13N3O5; allantoin_C4H6N4O3; spermine_C10H26N4; 4,4-dimethylzymosterol_C29H48O; L-tryptophan_C11H12N2O2; fumarate_C4H4O4; C26 acid; L-leucine_C6H13NO2; tetradecanoyl-9-ene acid; adenosine 3',5'-bisphosphate_C10H15N5O10P2; L-glutamine_C5H10N2O3; L-tyrosine_C9H11NO3; L-glucitol_C6H14O6; L-phenylalanine_C9H11NO2; ergosta-5,7,22,24(28)-tetraen-3beta-ol_C28H42O; L-isoleucine_C6H13NO2; myo-inositol_C6H12O6; nicotinamide mononucleotide_C11H15N2O8P; melibiose_C12H22O11; glycerol_C3H8O3; glucosamine_C6H13NO5; fecosterol_C28H46O; CO2_CO2; citrate_C6H8O7; xanthosine_C10H12N4O6; zymosterol_C27H44O; L-methionine_C5H11NO2S; putrescine_C4H12N2; S-adenosyl-L-methionine_C15H22N6O5S; alpha-D-mannose_C6H12O6; biomass; C24 acid; succinate_C4H6O4; L-threonine_C4H9NO3.